Relations of Homo sapiens CORO1C in PhosphoSitePlus, through Pathway Commons

CORO1C has its phosphorylation controlled by CSNK2A1 [PMID 22355754, 23410663].